RHEA:23692: maleate hydratase

Enzyme classification: EC 4.2.1.31, maleate hydratase
Equation: (R)-malate = maleate + H2O
Left side:
- (R)-malate [(R)-malate(2−)]: CHEBI:15588; formula C4H4O5, charge -2; SMILES O=C([O-])C[C@@H](O)C(=O)[O-]
Right side:
- maleate [maleate(2−)]: CHEBI:30780; formula C4H2O4, charge -2; SMILES O=C([O-])/C=C\C(=O)[O-]
- H2O [water]: CHEBI:15377; formula H2O, charge 0; SMILES O
Reaction SMILES (left to right): O=C([O-])C[C@@H](O)C(=O)[O-]>>O=C([O-])/C=C\C(=O)[O-].[H]O[H]
Status: approved, chemically balanced.
Gene Ontology function: GO:0050075 maleate hydratase activity
Cross-references: MetaCyc MALEATE-HYDRATASE-RXN; KEGG R02419

Enzymes curated in Swiss-Prot (4 proteins, 1 organisms):
- Methanocaldococcus jannaschii (strain ATCC 43067 / DSM 2661 / JAL-1 / JCM 10045 / NBRC 100440) (Methanococcus jannaschii): leuC, Isopropylmalate/citramalate isomerase large subunit (P81291; experimental; PMID:17449626); hacA, Methanogen homoaconitase large subunit (Q58409; experimental; PMID:18765671); hacB, Methanogen homoaconitase small subunit (Q58667; experimental; PMID:18765671); leuD, Isopropylmalate/citramalate isomerase small subunit (Q58673; experimental; PMID:17449626)

Literature: PMID:17449626, PMID:1444397
